Automatic matches of the figure's words to Homo sapiens gene names (unchecked): CASP3, PPARG, MAPK9, MAPK3, HDAC10, MAPK14, NFKBIB, HDAC3, JUN, HDAC7, CREBBP, FOS, HDAC8, NFATC1, RBBP7, MAPK8, MAP3K4, GSTM1, BOP1
Automatic matches of the figure's words to Mus musculus gene names (unchecked): Casp3, Pparg, Mapk9, Mapk3, Hdac10, Mapk14, Nfkbib, Hdac3, Jun, Hdac7, Crebbp, Fos, Hdac8, Nfatc1, Rbbp7, Mapk8, Map3k4, Gstm1, Bop1, Eo

Caption: The PPI network and signaling pathway analysis. (A) The PPI network, as shown in the interaction view, generated by the STRING database. Black squares indicate the protein clusters, and the red square the controlling hub, MAP3K4. (B) The computed predicted signaling pathways that are activated in RANKL-treated RAW 264.7 cells.
Paper: Interactomics profiling of the negative regulatory function of carbon monoxide on RANKL-treated RAW 264.7 cells during osteoclastogenesis. Feng-Jen Tseng, et al. BMC Syst Biol. 2014;8:57-57. PMC4052347, F5
Pathway figure: PPI network and signaling pathway analysis
